3,4,3',4'-Tetrachlorobiphenyl
KEGG compound C11057
Also called: PCB 77

Properties
Formula: C12H6Cl4
Exact mass: 289.9224
Mol weight: 291.98

Pathways
Dioxin degradation (map00621)

Classification
Endocrine disrupting compounds > Dioxins and dioxin-like compounds > Non-ortho (coplanar) PCBs

Cross-references
CAS: 32598-13-3
PubChem: 13239
NIKKAJI: J70.045B
